MNXR160770: Phosphatidylinositol 3-phosphatase (20:5(5Z,8Z,11Z,14Z,17Z)/16:1(9Z))

Reaction: Phosphatidylinositol(20:5(5Z,8Z,11Z,14Z,17Z)/16:1(9Z)) (MNXM1093622) + phosphate (MNXM9) = 1-Phosphatidyl-1D-myo-inositol 3-phosphate(20:5(5Z,8Z,11Z,14Z,17Z)/16:1(9Z)) (MNXM1093642) + H2O (WATER)
Not balanced or not checked.
Compounds:
- Phosphatidylinositol(20:5(5Z,8Z,11Z,14Z,17Z)/16:1(9Z)) (MNXM1093622; biggM:pail205n31619Z)
- phosphate (MNXM9; chebi:43474), HO4P, charge -2, SMILES [H]OP(=O)([O-])[O-]
- 1-Phosphatidyl-1D-myo-inositol 3-phosphate(20:5(5Z,8Z,11Z,14Z,17Z)/16:1(9Z)) (MNXM1093642; biggM:pail3p205n31619Z)
- H2O (WATER; mnx:WATER), H2O, charge 0, SMILES [H]O[H]

The same reaction in each source database:
- BiGG PIP3P_EPA_HDE_c (Phosphatidylinositol 3-phosphatase (20:5(5Z,8Z,11Z,14Z,17Z)/16:1(9Z))): Phosphate + Phosphatidylinositol(20:5(5Z,8Z,11Z,14Z,17Z)/16:1(9Z)) = H2O H2O + 1-Phosphatidyl-1D-myo-inositol 3-phosphate(20:5(5Z,8Z,11Z,14Z,17Z)/16:1(9Z))
